Olfr1026 (MGI:MGI:3030860)
GO-CAM causal activity model. Organism: Mus musculus.

Annotated activities:
- Or5m13b acts causally upstream of or within G protein-coupled receptor signaling pathway [PMID 14611657]
- Or5m13b acts causally upstream of or within sensory perception of smell [PMID 14611657]
- Or5m13b has olfactory receptor activity [PMID 14611657]
Other statements:
- Or5m13b (located in membrane) [PMID 14611657]